Biosynthesis and regeneration of tetrahydrobiopterin and catabolism of phenylalanine (SBML model, repository wikipathways/sr24-curation)
Converted automatically from a diagram. The converter did not recognize some arrows, so a reaction below may stand for an inhibition or another kind of link.

Publication: PMID 9783642403361, PMID 30372766, PMID 19130291

This pathway shows disorders related to phenylalanine and tetrahydrobiopterin (BH4) metabolism. Disorders resulting from an enzyme defect are highlighted in pink. Pathological metabolites used as specific markers are highlighted in purple. BH4 is a natural cofactor for PAH, tyrosine-3-hydroxylase, tryptophan-5-hydroxylase and nitric oxide synthase (NOS), where the latter two are key enzymes in the biosynthesis of the neurotransmitters dopamine and serotonin.
This pathway was inspired by Edition 5, Chapter 20 of the book of Blau (ISBN 9783030677268) (Ed.4 Chapter 1).
[MODIFICATION:idd98f6358] Invalid interaction type. [MODIFICATION:bcf5c] Invalid interaction type. [MODIFICATION:f7ae9] Invalid interaction type. [ARROW:id2ca3544d] Invalid interaction type "ARROW" as an output from reaction. [ARROW:a88b6] Invalid interaction type "ARROW" as an output from reaction. [ARROW:fc0e8] Invalid interaction type "ARROW" as an output from reaction. [ARROW:bb27f] Invalid interaction type "ARROW" as an output from reaction. [ARROW:e3166] Invalid interaction type "ARROW" as an output from reaction. [ARROW:b672f] Invalid interaction type "ARROW" as an output from reaction. [ARROW:b341d] Invalid interaction type "ARROW" as an output from reaction. [ARROW:cde2e] Invalid interaction type "ARROW" as an output from reaction. [ARROW:bf994] Invalid interaction type "ARROW" as an output from reaction. [ARROW:bb236] Invalid interaction type "ARROW" as an output from reaction. [ARROW:d86a4] Invalid interaction type "ARROW" as an output from reaction. [ARROW:fe54a] Invalid interaction type "ARROW" as an output from reaction. [ARROW:bb5b3] Invalid interaction type "ARROW" as an output from reaction. [ARROW:e60d5] Invalid interaction type "ARROW" as an output from reaction. [ARROW:d59a8] Invalid interaction type "ARROW" as an output from reaction. [ARROW:e264a] Invalid interaction type "ARROW" as an output from reaction. [ARROW:e042f] Invalid interaction type "ARROW" as an output from reaction. [ARROW:d5376] Invalid interaction type "ARROW" as an output from reaction. [ARROW:e050a] Invalid interaction type "ARROW" as an output from reaction. [Label:cc3d4] Label cannot be part of reaction. Tranforming to Unknown [Label:dbe01] Label cannot be part of reaction. Tranforming to Unknown [Label:f30cf] Label cannot be part of reaction. Tranforming to Unknown [Label:abb4d] Label cannot be part of reaction. Tranforming to Unknown [Label:d1464] Label cannot be part of reaction. Tranforming to Unknown [Label:a82c9] Label cannot be part of reaction. Tranforming to Unknown [Label:e00ea] Label cannot be part of reaction. Tranforming to Unknown [Label:bcba9] Label cannot be part of reaction. Tranforming to Unknown [Label:fb126] Label cannot be part of reaction. Tranforming to Unknown [Label:c6992] Label cannot be part of reaction. Tranforming to Unknown [Label:ff548] Label cannot be part of reaction. Tranforming to Unknown [Label:ac36d] Label cannot be part of reaction. Tranforming to Unknown [-:-] Miriam data (PUBMED: 10407772) for f32e5 already exists. Ignoring... [-:-] Miriam data (PUBMED: 14984687) for f32e5 already exists. Ignoring... [-:-] Miriam data (PUBMED: 10407772) for f32e5 already exists. Ignoring... [-:-] Miriam data (PUBMED: 14984687) for a780c already exists. Ignoring... [-:-] Miriam data (PUBMED: 10407772) for c1a93 already exists. Ignoring... [-:-] Miriam data (PUBMED: 10407772) for id32c71291 already exists. Ignoring... [-:-] Miriam data (PUBMED: 10407772) for id32c71291 already exists. Ignoring... [UnknownPositiveInfluenceReaction:id32c71291] Reaction should contain only one reactant and one product. [UnknownPositiveInfluenceReaction:id9ef7cfc3] Reaction should contain only one reactant and one product. [-:-] Miriam data (PUBMED: 10407772) for id2c686da2 already exists. Ignoring... [-:-] Miriam data (PUBMED: 14984687) for b111a already exists. Ignoring... [UnknownPositiveInfluenceReaction:ida371d2ff] Reaction should contain only one reactant and one product. [-:-] Miriam data (PUBMED: 21550412) for ide4d37224 already exists. Ignoring... [-:-] Miriam data (PUBMED: 10407772) for ca689 already exists. Ignoring... [UnknownPositiveInfluenceReaction:id1eb5096c] Reaction should contain only one reactant and one product.

Compartments: 
  Liver (size 1); Metabolite (size 1); default (size 1)

Species
- COMT [default]: symbol species_0; initial 0; UniProt P21964 COMT
- AR: symbol species_1; in default; initial 0; EC 1.1.1.21. AKA aldose reductase
- dihydropteridine reductase 
deficiency: symbol species_2; in default; initial 0; OMIM:261630. DISEASE
- MAO: symbol species_3; in default; initial 0; EC 1.4.3.4. AKA monoamine oxidase
- Primapterin: symbol species_4; in default; initial 0
- sepiapterin reductase deficiency: symbol species_5; in default; initial 0; OMIM:612716. DISEASE
- DNAJC12 deficiency: symbol species_6; in default; initial 0; OMIM:617384. DISEASE
- PNMT: symbol species_7; in default; initial 0; UniProt P11086 PNMT. AKA phenylethanolamine-N-methyltransferase
- HO-BH4: symbol species_8; in default; initial 0; CHEBI:15642. AKA pterin-4a-carbinolamine
- Dopa-responsive dystonia: symbol species_9; in default; initial 0; OMIM:128230. DISEASE aka Dystonia 5, segawa disease
- SAM [default]: symbol species_10; initial 0; CHEBI:15414. Necessary cofactor for enzymatic reaction (lead by enzyme catechol-O-methyltransferase) is s-adenosyl methionine (SAM).
- PCD: symbol species_11; in default; initial 0; EC 4.2.1.96. AKA pterin-4a-carbinolamine dehydratase
- MAOB: symbol species_12; in default; initial 0; UniProt P27338 MAOB. "MAO-A and MAO-B were believed to metabolize dopamine, tyramine, and tryptamine; however, recent evidence suggests MAO-B may not be responsible for a significant amount of dopamine degradation." Source: https://en.wikipedia.org/wiki/Monoamine_oxidase
- Dopamine: symbol species_13; in default; initial 0
- MHPG: symbol species_14; in default; initial 0; CHEBI:1576. AKA 3-methoxy-4-hydroxyphenylglycol
- N-acetylserotonin: symbol species_15; in default; initial 0; CHEBI:17697
- MAOA: symbol species_16; in default; initial 0; UniProt P21397 MAOA. "Serotonin, melatonin, norepinephrine, and epinephrine are mainly broken down by MAO-A." Source: https://en.wikipedia.org/wiki/Monoamine_oxidase
- dihydrofolate reductase 
deficiency: symbol species_17; in default; initial 0; OMIM:613839. DISEASE
- SR: symbol species_18; in default; initial 0; UniProt P35270 SPR. sepiapterin reductase, gene SPR
- PAH [default]: symbol species_19; initial 0; UniProt P00439 PAH. phenylalanine-4-hydroxylase
- TH: symbol species_20; in default; initial 0; UniProt P07101 TH. tyrosine hydroxylase
- AADC: symbol species_21; in default; initial 0; EC 4.1.1.28. aromatic l-amino acid decarboxylase; Wikidata: Q421186
- Neopterin: symbol species_22; in default; initial 0
- CR [default]: symbol species_23; initial 0; EC 1.1.1.184. AKA carbonyl reductase
- 7,8-BH2: symbol species_24; in default; initial 0. 7,8-dihydrobiopterin
- GTP cyclohydrolase deficiency: symbol species_25; in default; initial 0; OMIM:233910. DISEASE
- DHPR: symbol species_26; in default; initial 0; UniProt P09417 QDPR. dihydropteridine reductase
- Neurotransmitters
(dopamine/serotonin): symbol species_27; in default; initial 0
- HVA: symbol species_28; in default; initial 0. homovanillic acid
- DNAJC12: symbol species_29; in default; initial 0; UniProt Q9UKB3 DNAJC12. co-chaperone of PAH
- GTP: symbol species_30; in default; initial 0; CHEBI:37565
- 6-pyruvoyl-tetrahydropterin 
synthase deficiency: symbol species_31; in default; initial 0; OMIM:261640. DISEASE
- CR [default]: symbol species_32; initial 0; EC 1.1.1.184. carbonyl reductase, Wikidata:Q1145916
- tyr: symbol species_33; in default; initial 0
- DBH: symbol species_34; in default; initial 0; UniProt P09172 DBH. AKA dopamine β-hydroxylase
- Biopterin: symbol species_35; in default; initial 0
- GTPCH: symbol species_36; in default; initial 0; UniProt P30793 GCH1. aka GTP cyclohydrolase I
- TPH: symbol species_37; in default; initial 0; EC 1.14.16.4. tryptophan hydroxylase
- aromatic 
l-amino 
acid 
decarboxylase 
deficiency: symbol species_38; in default; initial 0; OMIM:608643. DISEASE
- Epinephrine: symbol species_39; in default; initial 0; HMDB HMDB00068
- a765a: symbol species_40; in default; initial 0
- q-BH2: symbol species_41; in default; initial 0; CHEBI:43120. Dihydrobiopterin
- PTPS: symbol species_42; in default; initial 0; UniProt Q03393 PTS. AKA 6-pyruvoyl-tetrahydropterin synthase
- VMA: symbol species_43; in default; initial 0; CHEBI:20106. AKA Vanillylmandelic acid
- 5-OH-Trp: symbol species_44; in default; initial 0; CHEBI:58266
- cofactor
Protein1: symbol species_45; in Metabolite; initial 0
- pterin-4a-carbinolamine 
dehydratase deficiency: symbol species_46; in default; initial 0; OMIM:264070. DISEASE
- oxo-PH4: symbol species_47; in default; initial 0; PubChem 135398702. AKA 6-lactoyltetrahydropterin (1′-oxoTHP) [PMID:1913029].
- DHFR: symbol species_48; in default; initial 0; UniProt P00374 DHFR. dihydrofolate reductase
- SNA: symbol species_49; in default; initial 0; UniProt Q16613 AANAT. AKA serotonin N-acetylase; "Aralkylamine N-acetyltransferase (AANAT) (EC 2.3.1.87), also known as arylalkylamine N-acetyltransferase or serotonin N-acetyltransferase (SNAT); an enzyme that is involved in the day/night rhythmic production of melatonin, by modification of serotonin. " Source: https://en.wikipedia.org/wiki/Aralkylamine_N-acetyltransferase]
- ASMT: symbol species_50; in default; initial 0; UniProt P46597 ASMT. AKA hydroxyindole O-methyltransferase, HIOMT (deprecated alias), N-Acetylserotonin O-methyltransferase, also known as ASMT
- NH2TP: symbol species_51; in default; initial 0; CHEBI:58462. aka 7,8-dihydroneopterin 3'-triphosphate, dihydroneopterin triphosphate, dihydroneopterin-PPP
- Trp: symbol species_52; in default; initial 0
- O2: symbol species_53; in default; initial 0; CHEBI:15379
- 3-OMD: symbol species_54; in default; initial 0; CHEBI:82913. AKA 3-ortho-methyldopa (3-OMD)
- PTP: symbol species_55; in default; initial 0; CHEBI:136564. 6-pyruvoyl tetrahydropterin, 6PPH4
- Phe: symbol species_56; in default; initial 0; CHEBI:28044
- tyrosine hydroxylase 
deficiency: symbol species_57; in default; initial 0; OMIM:605407. DISEASE aka Segawa syndrome
- L-DOPA: symbol species_58; in default; initial 0
- Phenyl-alanine: symbol species_59; in 
  Liver; initial 0
- melatonin: symbol species_60; in default; initial 0; CHEBI:16796
- COMT [default]: symbol species_61; initial 0; UniProt P21964 COMT
- Serotonin: symbol species_62; in default; initial 0; CHEBI:28790
- PAH [
  Liver]: symbol species_63; initial 0; UniProt P00439 PAH. AKA phenylalanine hydroxylase
- norepinephrine: symbol species_64; in default; initial 0; CHEBI:33569
- phenylalanine-4-hydroxylase 
deficiency: symbol species_65; in default; initial 0; OMIM:261600. DISEASE aka Classic Phenylketonuria
- NADPH: symbol species_66; in default; initial 0
- SAM [default]: symbol species_67; initial 0; CHEBI:15414. Necessary cofactor for enzymatic reaction (lead by enzyme catechol-O-methyltransferase) is s-adenosyl methionine (SAM).
- 5HIAA: symbol species_68; in default; initial 0; HMDB HMDB0000763. 5-hydroxyindoleacetic acid
- BH4: symbol species_69; in default; initial 0; CHEBI:30436. AKA tetrahydropterin, 5,6,7,8-tetrahydrobiopterin
- a69e0: symbol species_70; in default; initial 0
- sepiapterin: symbol species_71; in default; initial 0

Reactions
1. cdbfb (catalysis): DNAJC12 => DNAJC12 deficiency
2. id24333043 (biochemical reaction): L-DOPA => 3-OMD
   catalyst: a765a
   PMID 19130291
3. id68d7effb (biochemical reaction): 5-OH-Trp => Serotonin + aromatic 
l-amino 
acid 
decarboxylase 
deficiency
   catalyst: AADC
4. id1eb5096c: oxo-PH4 => BH4
   catalyst: AR
   Alternative PW
5. f7ae9: DNAJC12 => TH
   PMID 30667134
6. ca689 (biochemical reaction): N-acetylserotonin => melatonin
   catalyst: ASMT
   PMID 10407772
7. id4876ba83 (biochemical reaction): PTP => oxo-PH4 + sepiapterin reductase deficiency
   catalysts: CR [default] (species_23), SR
   PMID 21550412
8. idc7ad578 (biochemical reaction): 7,8-BH2 => BH4 + dihydrofolate reductase 
deficiency
   catalyst: DHFR
   PMID 21550412
9. idb61b60ed (biochemical reaction): Phe + O2 => tyr + phenylalanine-4-hydroxylase 
deficiency + DNAJC12 deficiency
   catalyst: PAH [default]
10. f32e5 (biochemical reaction): norepinephrine => MHPG
   catalysts: a69e0, MAO
   PMID 10407772, PMID 14984687
11. idd98f6358: DNAJC12 => PAH [default]
   PMID 30667134
12. id790b1035 (biochemical reaction): Phenyl-alanine => tyr
   catalyst: PAH [
  Liver]
   PMID 30372766
13. idaf49de82 (biochemical reaction): HO-BH4 => q-BH2 + pterin-4a-carbinolamine 
dehydratase deficiency
   catalyst: PCD
   rhea 11920, PMID 30372766, PMID 21550412
14. id94aadbf8 (biochemical reaction): GTP => NH2TP + Dopa-responsive dystonia + GTP cyclohydrolase deficiency
   catalyst: GTPCH
   rhea 17474, PMID 30372766, PMID 21550412
15. c1a93 (biochemical reaction): Serotonin => N-acetylserotonin
   catalyst: SNA
   PMID 10407772
16. id218a73f5 (biochemical reaction): BH4 + O2 => HO-BH4 + phenylalanine-4-hydroxylase 
deficiency + DNAJC12 deficiency
   catalyst: PAH [default]
   PMID 21550412
17. ida371d2ff: Serotonin => 5HIAA
   catalysts: MAOA, MAO
   PMID 10407772, PMID 19130291
18. bcf5c: DNAJC12 => TPH
   PMID 30667134
19. ideb9fcede (biochemical reaction): NH2TP => Neopterin
20. id6b39a446 (biochemical reaction): q-BH2 => Biopterin
21. id3c385ad3 (biochemical reaction): L-DOPA => Dopamine + aromatic 
l-amino 
acid 
decarboxylase 
deficiency
   catalyst: AADC
22. idd28db677 (biochemical reaction): Phe => Phenyl-alanine
23. id2c686da2 (biochemical reaction): Dopamine => norepinephrine
   catalyst: DBH
   PMID 10407772, PMID 14984687
24. id5b2cfbca (biochemical reaction): oxo-PH4 => BH4 + sepiapterin reductase deficiency
   catalyst: SR
25. fd3d3 (catalysis): DNAJC12 => DNAJC12 deficiency
26. id32c71291: Dopamine => HVA
   catalysts: MAO, MAOB, MAOA, a765a
   PMID 10407772, PMID 19130291, PMID 34244591
27. id9ef7cfc3: PTP + NADPH => oxo-PH4
   catalysts: CR [default] (species_23), AR
   Alternative PW
28. b111a (biochemical reaction): norepinephrine => Epinephrine
   catalyst: PNMT
   PMID 14984687
29. id210ea6b1 (biochemical reaction): Trp + O2 => 5-OH-Trp + DNAJC12 deficiency
   catalyst: TPH
   rhea 16709
30. idb70c8a5b (biochemical reaction): HO-BH4 => Primapterin
31. id4e503ef6 (biochemical reaction): oxo-PH4 <=> sepiapterin
   PMID 19130291, PMID 21550412
   non-enzymatic, twodirectional [PMID:19130291]
32. a780c (biochemical reaction): Epinephrine => VMA
   catalyst: MAO
   PMID 14984687
33. ida9b8e551 (biochemical reaction): tyr + O2 => L-DOPA + DNAJC12 deficiency + tyrosine hydroxylase 
deficiency
   catalyst: TH
34. ide4d37224 (biochemical reaction): sepiapterin => 7,8-BH2 + sepiapterin reductase deficiency
   catalysts: CR [default] (species_32), SR
   PMID 21550412
35. idd7741aaf (biochemical reaction): NH2TP => PTP + 6-pyruvoyl-tetrahydropterin 
synthase deficiency
   catalyst: PTPS
   rhea 22049, PMID 30372766, PMID 21550412
36. ide7cff94d (biochemical reaction): q-BH2 => BH4 + dihydropteridine reductase 
deficiency + Neurotransmitters
(dopamine/serotonin)
   catalyst: DHPR
   PMID 30372766, PMID 21550412